Organism: Homo sapiens

Regulation collected from pathway and interaction resources:
1. FOXP3 (Forkhead box protein P3) regulates transcription of [this gene product] [HTRIdb; PMID 20554955]

Intercellular roles and location: intracellular, plasma membrane

Target: TBC1D3G
Identifier: Q6DHY5
Protein name: TBC1 domain family member 3G